Organism: Mus musculus
Assembly: Heterotrimer

Components:
- GTP (CHEBI:15996)
- Met-tRNA(Met) (CHEBI:16635)
- messenger RNA (CHEBI:33699)
- Eif2s1 (Eukaryotic translation initiation factor 2 subunit 1, UniProt Q6ZWX6), 1 copy
- Eif2s2 (Eukaryotic translation initiation factor 2 subunit 2, UniProt Q99L45), 1 copy
- Eif2s3y (Eukaryotic translation initiation factor 2 subunit 3, Y-linked, UniProt Q9Z0N2), 1 copy

EC: 3.6.5.3
Rhea reactions: RHEA:19669
Evidence: biological system reconstruction evidence based on orthology evidence used in manual assertion (ECO:0005544)
References: PMID 9736774, PMID 26823431, PMID 32883864

Complex: Eukaryotic translation initiation factor 2 complex, Eif2s3y variant
Complex Portal accession: CPX-26595
Also called: eIF2 complex; eIF2-alpha, eIF2-beta, eIF2-gamma complex; Eukaryotic translation initiation factor 2, X-linked complex

Guides the initiator methionyl-tRNA to the 40S ribosomal subunit (CPX-5261) as a eukaryotic translation initiation factor 2 (eIF2).GTP.Met-tRNAiMet) carrier complex. The resulting 43S complex, which also includes eIF3 and eIF1A, binds at or near the 5'-end of capped eukaryotic messenger RNAs. Recognition of the AUG codon translational start site by Met-tRNAi(Met) is accompanied by GTP hydrolysis (stimulated by the eIF5 complex), which subsequently releases Met-tRNA to the ribosomal peptidyl site, and converts eIF2-GTP to eIF2-GDP. Binding of nucleotide exchange factor eIF2B complex replaces GDP again for GTP. This activity is inhibited when phosphorylated Eif2s1 binds to Eif2s3x. The gamma subunit in mouse eIF2 complex can be either X-linked (CPX-26594) or Y-linked (this complex). Eif2s3x (Q9Z0N1) along with its paralog, Eif2s3y is suspected to contribute to spermatogenesis up to the round spermatid stage. The two paralogs are functionally interchangeable in spermatogenesis, but differ in expression, with the stronger Eif2s3y expression in spermatogonia thought to be required for subsequent meiotic stages but not for mitotic proliferation.

Properties: Complex formation occurs when Eif2s3y assembles with Eif2s1 and Eif2s2 following a Cdc123 (Q8CII2) mediated conformational change in Eif2s3y. This exposes Eif2s3y's binding sites for Eif2s1 and Eif2s2. Eif2s1 binding to Eif2s3y displaces Cdc123 to complete complex assembly. Interestingly, Eif2s1 and Eif2s2 bind to Eif2s3y in an independent manner.

Gene Ontology: eukaryotic translation initiation factor 2 complex (GO:0005850); spermatogonial cell division (GO:0007284); translation initiation factor activity (GO:0003743); regulation of translational initiation (GO:0006446); GTP binding (GO:0005525)